MNXR112799: S-adenosyl-L-methionine:hydrogen-selenide Se-methyltransferase

Reaction: methylselenol (MNXM1093360) + S-adenosyl-L-homocysteine (MNXM1102167) = S-adenosyl-L-methionine (MNXM1363767) + hydrogenselenide (MNXM1368697)
Mass and charge balanced.
Compounds:
- methylselenol (MNXM1093360; chebi:64685), CH4Se, charge 0, SMILES [H][Se]C([H])([H])[H]
- S-adenosyl-L-homocysteine (MNXM1102167; chebi:57856), C14H20N6O5S, charge 0, SMILES NC1=NC=NC2=C1N=CN2[C@@H]1O[C@H](CSCC[C@H]([NH3+])C(=O)[O-])[C@@H](O)[C@H]1O
- S-adenosyl-L-methionine (MNXM1363767; chebi:59789), C15H23N6O5S, charge 1, SMILES C[S+](CC[C@H]([NH3+])C(=O)[O-])C[C@H]1O[C@@H](N2C=NC3=C2N=CN=C3N)[C@H](O)[C@@H]1O
- hydrogenselenide (MNXM1368697; chebi:29317), HSe, charge -1, SMILES [H][Se-]
EC numbers: 2.1.1.-

The same reaction in each source database:
- KEGG R09371 (S-adenosyl-L-methionine:hydrogen-selenide Se-methyltransferase): S-Adenosyl-L-methionine + Hydrogen selenide <=> S-Adenosyl-L-homocysteine + Methaneselenol
- ModelSEED rxn16212 (S-adenosyl-L-methionine:hydrogen-selenide Se-methyltransferase; R09371): S-Adenosyl-L-methionine + Selenide = S-Adenosyl-homocysteine + Methaneselenol
